Protein ubiquitination in Gossypium hirsutum (Upland cotton) (Gossypium mexicanum)

Class: Protein modification

Member: E3 ubiquitin-protein ligase RING1, gene RING1, UniProt P0CH30, EC 2.3.2.27
  S-ubiquitinyl-[E2 ubiquitin-conjugating enzyme]-L-cysteine + [acceptor protein]-L-lysine = [E2 ubiquitin-conjugating enzyme]-L-cysteine + N(6)-ubiquitinyl-[acceptor protein]-L-lysine.
  Function: E3 ubiquitin-protein ligase which accepts ubiquitin from an E2 ubiquitin-conjugating enzyme in the form of a thioester and then directly transfers the ubiquitin to targeted substrates. Promotes polyubiquitination of target proteins.
